# AR-ZMIZ1 complex

Organism: Homo sapiens
Source: CORUM
Cell line: CV-1 cells
Purification: two hybrid; coimmunoprecipitation; fluorescence microscopy
Reference: PMID 14609956

ZMIZ1 co-localizes with AR and SUMO-1 at replication foci throughout S phase, and it is capable of enhancing sumoylation of the androgen receptor (AR) in vivo.

Subunits (2):
- AR (androgen receptor): Androgen receptor
- ZMIZ1 (zinc finger MIZ-type containing 1): Zinc finger MIZ domain-containing protein 1

Synonyms: AR-ZIMP10 complex
Functions: nucleus; response to testosterone; positive regulation of DNA-templated transcription; cellular response to steroid hormone stimulus
Drugs: Using reporter gene experiments in LNCaP cells, it was shown that that (the non-FDA approved drug) dihydrotestosterone (DHT) modifies the transcription activity of the AR-ZMIZ1 complex (PMID: 14609956).
